RU 26988
organism not stated, Comparative Toxicogenomics Database, MeSH C038341

Effects on cell and tissue processes:
- Mifepristone inhibits the reaction [RU 26988 promotes the reaction [AGT protein alternative form results in increased regulation of blood pressure]], in Blood Vessels (PMID 3692572)
- Mifepristone inhibits the reaction [RU 26988 promotes the reaction [AVP protein alternative form results in increased regulation of blood pressure]], in Blood Vessels (PMID 3692572)
- RU 26988 promotes the reaction [AGT protein alternative form results in increased regulation of blood pressure], in Blood Vessels (PMID 3692572)
- RU 26988 promotes the reaction [AVP protein alternative form results in increased regulation of blood pressure], in Blood Vessels (PMID 3692572)
